Pathway figure: G1-phase signaling pathways inferred with different heuristics
Paper: BowTieBuilder: modeling signal transduction pathways. Jochen Supper, et al. BMC Syst Biol. 2009;3:67-67. PMC2712453, Figure 2
Text mining of the figure suggests these Homo sapiens genes: CDC20, CIB2, SWI5

Caption: G1-phase signaling pathways inferred with different heuristics. The membrane-bound proteins are depicted at the top, the TFs are depicted at the bottom, and the inferred proteins in between (except SWI5 which is an inferred TF). Proteins that occur in the KEGG pathway but are not inferred by any heuristic are depicted in gray. The core protein is CDC28 in all cases – its bow tie score is provided in the respective box. All recall and precision values are provided in Table 1.
